ST3GAL1: innate immunity interactions
Curated in InnateDB. Organism: Homo sapiens.

STAT5A interacts with ST3GAL1 (physical association; ST3GAL1 dna). chromatin immunoprecipitation array, CD4-positive, alpha-beta T cell, peripheral blood, PMID 24497979